Organism: Scheffersomyces stipitis (strain ATCC 58785 / CBS 6054 / NBRC 10063 / NRRL Y-11545) (Yeast) (Pichia stipitis)

Sub-pathway: L-methionine from S-methyl-5-thio-alpha-D-ribose 1-phosphate
Step 1 of 6: Methylthioribose-1-phosphate isomerase, gene MRI1, UniProt A3LN21, EC 5.3.1.23
  5-(methylsulfanyl)-alpha-D-ribose 1-phosphate = 5-(methylsulfanyl)-D-ribulose 1-phosphate [RHEA:19989]
  Location: Cytoplasm. Nucleus
  Function: Catalyzes the interconversion of methylthioribose-1-phosphate (MTR-1-P) into methylthioribulose-1-phosphate (MTRu-1-P).
  Evidence for the pathway: by sequence model
Step 2 of 6: Methylthioribulose-1-phosphate dehydratase, gene MDE1, UniProt A3LVM9, EC 4.2.1.109
  5-(methylsulfanyl)-D-ribulose 1-phosphate = 5-methylsulfanyl-2,3-dioxopentyl phosphate + H2O [RHEA:15549]
  Cofactors: Zn(2+)
  Location: Cytoplasm
  Evidence for the pathway: by sequence model
Step 3 of 6: Enolase-phosphatase E1, gene UTR4, UniProt A3LRM2, EC 3.1.3.77
  5-methylsulfanyl-2,3-dioxopentyl phosphate + H2O = 1,2-dihydroxy-5-(methylsulfanyl)pent-1-en-3-one + phosphate [RHEA:21700]
  Cofactors: Mg(2+)
  Location: Cytoplasm. Nucleus
  Function: Bifunctional enzyme that catalyzes the enolization of 2,3-diketo-5-methylthiopentyl-1-phosphate (DK-MTP-1-P) into the intermediate 2-hydroxy-3-keto-5-methylthiopentenyl-1-phosphate (HK-MTPenyl-1-P), which is then dephosphorylated to form the acireductone 1,2-dihydroxy-3-keto-5-methylthiopentene (DHK-MTPene).
  Evidence for the pathway: by sequence model
Step 4 of 6: Enolase-phosphatase E1, gene UTR4, UniProt A3LRM2, EC 3.1.3.77
  5-methylsulfanyl-2,3-dioxopentyl phosphate + H2O = 1,2-dihydroxy-5-(methylsulfanyl)pent-1-en-3-one + phosphate [RHEA:21700]
  Cofactors: Mg(2+)
  Location: Cytoplasm. Nucleus
  Function: Bifunctional enzyme that catalyzes the enolization of 2,3-diketo-5-methylthiopentyl-1-phosphate (DK-MTP-1-P) into the intermediate 2-hydroxy-3-keto-5-methylthiopentenyl-1-phosphate (HK-MTPenyl-1-P), which is then dephosphorylated to form the acireductone 1,2-dihydroxy-3-keto-5-methylthiopentene (DHK-MTPene).
  Evidence for the pathway: by sequence model

Pathway: L-methionine biosynthesis via salvage pathway (amino-acid biosynthesis) in Scheffersomyces stipitis (strain ATCC 58785 / CBS 6054 / NBRC 10063 / NRRL Y-11545) (Yeast) (Pichia stipitis).
